# CDH15 mutation
KEGG variant 1013v1, Homo sapiens
Type: Loss of function
Gene: CDH15  cadherin-15 preproprotein

Variations:
  mutations; OmimVar: 114019

Networks:
  Cadherin signaling (nt06549)

Diseases:
  Autosomal dominant intellectual developmental disorder (H00773)

References:
  Bhalla K et al. Alterations in CDH15 and KIRREL3 in patients with mild to severe intellectual disability. Am J Hum Genet 83:703-13 (2008) PMID:19012874
